STAT6 (signal transducer and activator of transcription 6, interleukin-4 induced)
Signalling relations curated in SPIKE. Organism: Homo sapiens.

- Member of: STAT (family)
- Upstream: PRKCZ activates (+) STAT6 by indirect [Durn 2004, PMID 15526032]
- Upstream: CREBBP activates (+) STAT6 by acetylation [Shankaranarayanan 2001, PMID 11509556]
- Upstream: JAK1 activates (+) STAT6 by phosphorylation [Jiang 2000, PMID 10856136]
- Upstream: EP300 activates (+) STAT6 by acetylation [Shankaranarayanan 2001, PMID 11509556]
- Upstream: ABL1 activates (+) STAT6 by phosphorylation [Ilaria 1996, PMID 8940193] [Colicelli 2010, PMID 20841568]
- Downstream: STAT6 activates (+) RETNLB by transcription regulation [Murray 2007, PMID 17312100]
- Downstream: STAT6 activates (+) CLEC7A by transcription regulation [Murray 2007, PMID 17312100]
- Downstream: STAT6 activates (+) CHIA by transcription regulation [Murray 2007, PMID 17312100]
- Downstream: STAT6 activates (+) THY1 by translational regulation [Murray 2007, PMID 17312100]
- Downstream: STAT6 activates (+) NFIL3 by dephosphorylation [Murray 2007, PMID 17312100]
- Downstream: STAT6 activates (+) ARG1 by translational regulation [Murray 2007, PMID 17312100]
- Downstream: STAT6 activates (+) GATA3 by translational regulation [Murray 2007, PMID 17312100]
- Downstream: STAT6 activates (+) RHOA by transcription regulation [Goto 2009, PMID 20006706]
- Interacts with: RELA [PMID 9584180]; TRIM28 (Y2H) [PMID 18381204]; STAT6 [PMID 16181056]; STAT6 [PMID 16181056]; MAPK1 [PMID 17433443]; H3C14 [PMID 15199062]; NFKB1 [PMID 9584180]; ETS1 [PMID 15199062]; NMI (Y2H) [PMID 17085014, 17145710]; IL4R [PMID 15661890]